Pathway figure: Potential Application and Promising Role of Targeted Therapy in Pulmonary Arterial Hypertension
Paper: The Potential Application and Promising Role of Targeted Therapy in Pulmonary Arterial Hypertension. Meng-Chien Willie Hsieh, et al. Biomedicines. 2022 Jun;10(6):1415. PMC9220101, F3

Caption: The graphic summary of the pathogenesis of PAH and the potential therapeutic targets in treating PAH. Three major cellular signaling pathways have been conventionally identified for targeted therapy in pulmonary arterial hypertension (PAH): (1) The endothelin pathway, (2) nitric oxide (NO)/cyclic guanosine, the monophosphate (cGMP) pathway, and (3) the prostacyclin pathway. In combination, abnormalities in these pathways contribute to PAH pathogenesis caused by vascular remodeling as a result of the proliferation and migration of pulmonary arterial smooth muscle cells (PASMCs). Receptor tyrosine kinase inhibitors (Imatinib, Nilotinib) are used to reduce the effect of platelet-derived growth factor receptors (PDGFR), which are the predominant triggers of unregulated PASMCs’ proliferation and migration, leading to vascular remodeling. 17-AAG, a heat shock protein 90 (HSP90)-inhibitor, and gamitrinib, a mitochondrial matrix inhibitor, can be used to downregulate HSP90, thereby reducing cell proliferation. Saquinavir and glycyrrhizn can also decrease cell proliferation and migration in PASMCs by inhibiting the high-mobility group box-1 (HMGB1). Pharmacological induction of the p53 expression/activity by using a p53 stabilizing agent, CP-31398, can also counteract the effect of p53 silencing or deficiency. Apabetalone, the orally available bromodomain and extra-terminal motif (BET) inhibitor, blocks the binding between acetylation on chromatin histones and BET proteins, which normalizes hemodynamics parameters and pulmonary vascular remodeling in PAH. Suppressing PI3K/AKT by using the small molecular inhibitor, LY294002, may also reverse hypoxia-induced anti-apoptotic PASMCs’ proliferation, as well as inhibit the mammalian target of rapamycin (mTOR), one of the major downstream effectors of the PI3K/AKT pathway, via rapamycin. Dichloroacetate (DCA) and the non-coding micro-RNA, miR125a-5p, targeting hexokinase 2, can decrease glycolysis while increasing mitochondrial respiration.
